VI2Fuc-nLc6 (cpd21557) in ModelSEED biochemistry

KEGG G00071

Formed in:
- GDP-L-fucose + nLc6Cer <=> GDP + VI2Fuc-nLc6 (rxn31296, EC 2.4.1.69)
Consumed in:
- GDP-L-fucose + VI2Fuc-nLc6 <=> GDP + (Gal)3(Glc)1(GlcNAc)2(LFuc)2(Cer)1 (rxn39600)
- UDP-galactose + VI2Fuc-nLc6 <=> UDP + (Gal)4(Glc)1(GlcNAc)2(LFuc)1(Cer)1 (rxn39643)
- UDP-N-acetyl-D-galactosamine + VI2Fuc-nLc6 <=> UDP + (Gal)3(GalNAc)1(Glc)1(GlcNAc)2(LFuc)1(Cer)1 (rxn39646)